Enzyme: JAK1 (Janus kinase 1)
Organism: Homo sapiens
Source: iPTMnet

Substrates (phosphorylation sites) (10):
- EIF2AK2 (eukaryotic translation initiation factor 2 alpha kinase 2): Y101 (HPRD); Y293 (HPRD); PMID 17290288
- IL2RB (interleukin 2 receptor subunit beta): Y364 (HPRD); PMID 8700888
- IL10RA (interleukin 10 receptor subunit alpha): Y446 (HPRD); Y496 (HPRD); PMID 10433356
- IFNGR1 (interferon gamma receptor 1): Y457 (SIGNOR); PMID 7615558
- TYK2 (tyrosine kinase 2): Y1054 (HPRD); Y1055 (HPRD); Y1054 (SIGNOR); Y1055 (SIGNOR); PMID 19901323, 8702790, 30029643
- STAT2 (signal transducer and activator of transcription 2): Y690 (HPRD); PMID 9020188
- STAT1 (signal transducer and activator of transcription 1): Y701 (HPRD); Y701 (RLIMS-P); Y701 (SIGNOR); Y701 (UniProt); PMID 10918587, 10982844, 11294897, 11839738, 12637327, 12817007, 15322115, 7543024, 7657660, 7690989, 7504784, 11823427 and 1 more
- IRS1 (insulin receptor substrate 1): Y612 (HPRD); Y632 (HPRD); Y662 (HPRD); Y732 (HPRD); PMID 11162588
- JAK1 (Janus kinase 1): Y1034 (neXtProt); Y1034 (UniProt); Y1035 (UniProt); PMID 9382798, 11909529
- STAT3 (signal transducer and activator of transcription 3): Y705 (HPRD); Y704 (HPRD); Y705 (SIGNOR); PMID 10918587, 11294897, 11350938, 11940572, 12244095, 12576423, 12626508, 14551213, 16497976, 17016520, 17389395, 19901323 and 2 more
